Operon: lepAB
Species: Escherichia coli K-12 MG1655
Database: RegulonDB 14.5
Location: 2704335-2707124, reverse strand
Promoter sequences: the transcription start is the capital letter

Genes in order:
1. lepA (b2569): 30S ribosomal subunit biogenesis factor LepA
2. lepB (b2568): signal peptidase I

Transcription units:
- lepA, lepB, from promoter lepAp, start -72 from lepA, sequence cggtatgaacatttcctcgcctcaatgttgtagtgtagaatgcggcgtttctattaatacAgacgttaagctcagaacagc. Weak evidence, PMID 2987248.
